Lipid metabolic pathway map based on previously published information and results from the present study,,,–
Heat stress elicits remodeling in the anther lipidome of peanut. Zolian S. Zoong Lwe, et al. Sci Rep. 2020;10:22163. PMC7747596, F10

A lipid metabolic pathway map based on previously published information and results from the present study,,,–. Dashed arrows indicate multi-step conversions. Lipid molecular species are identified as total acyl carbons: total double bonds. The fold change was calculated as the value of the lipid species under HT/the corresponding value under AT. Bolded lipids are significantly increased or decreased at α = 0.05 (Supplementary Table ). ACP, acyl carrier protein; CoA, coenzyme A; DAG, diacylglycerol; DAG-CPT, CDP-choline:diacylglycerol cholinephosphotransferase; DAG-EPT, CDP-ethanolamine:diacylglycerol cholinephosphotransferase; DGAT, acyl-CoA:diacylglycerol acyltransferase; ER, endoplasmic reticulum; FAB, fatty acid biosynthesis; FAD, fatty acid desaturase; F.A.S., fatty acid synthesis; G3P, glycerol-3-phosphate; GPAT, glycerol-3-phosphate acyltransferase; LPAAT, lysophosphatidic acid acyltransferase; LPC, lysophosphatidylcholine; LPCAT, lysophosphatidylcholine acyltransferase; MGDG, monogalactosyldiacylglycerol; PA, phosphatidic acid; PAP, phosphatidic acid phosphatase; PC, phosphatidylcholine; PDAT, phospholipid:diacylglycerol acyltransferase; PDCT, phosphatidylcholine:diacylglycerol cholinephosphotransferase; PE, phosphatidylethanolamine; PG, phosphatidylglycerol; PI, phosphatidylinositol; PLA2, phospholipase A2; PLC, phospholipase C; PLD, phospholipase D; SQDG, sulfoquinovosyldiacylglycerol; TAG, triacylglycerol. Lipids with ‘A’ or ‘B’ have different acyl chain compositions (Supplementary Table ), i.e., DAG(36:3)_A is DAG(18:3/18:0); DAG(36:3)_B is DAG(18:2/18:1); TAG(52:4)_A is TAG(18:3/16:0/18:1); TAG(52:4)_B is TAG(18:2/18:2/16:0); TAG(54:7)_A is TAG(18:2/18:2/18:3); TAG(54:7)_B is TAG(18:1/18:3/18:3) (Acyl-chain composition included after each DAG and TAG lipid species does not indicate sn positions).

Text mining of the figure suggests these Mus musculus genes: pc, Tag, dp, Fas
